Automatic matches of the figure's words to Homo sapiens gene names (unchecked): CACNA1E, AGO1, CD302, TF

Caption: (A) The VSRs P19, encoded by Cymbidium ringspot virus, and B2, encoded by flock-house virus, both bind dsRNA but with very different structural requirements. P19 acts as a head-to-tail homodimer that binds to and specifically measures 21 bp duplexes that are the products of DCL4. In contrast, B2 forms a four-helix bundle that binds to one face of an A-form RNA duplex, independent of its length. P19 in complex with siRNA, reprinted by permission from MacMillan Publishers Ltd: Nature (98), copyright 2003, and B2 in complex with dsRNA, adapted by permission from MacMillan Publisher Ltd: Nat. Struct. Mol. Biol. (109), copyright 2005.(B) Inhibition of DCL4 by the P38 VSR of Turnip crinkle virus reveals the redundant antiviral function of DCL2 which generates 22 nucleotide instead of 21 nucleotide viRNAs in Turnip crinkle virus-infected Arabidopsis. The antiviral activity of DCL2-dependent viRNAs is in turn further compromised by P38, possibly through inhibition of AGO1.(C) Transgenically expressed VSRs interfere with the Arabidopsis DCL1-dependent miRNA pathway. In contrast to the genetic interactions in , these interactions are likely to be physical. VSRs may interfere both with developmental programs mediated by transcription factors (TF) and innate immune pathways negatively regulated by suppressors of defense (SD).(D) Both wild-type Cucumber mosaic virus (middle) and a version lacking the VSR 2b (CMV-Δ2b, left) induce similarly severe stunting symptoms in dcl2/dcl4 double mutant plants, demonstrating that the VSR is dispensable for infection and disease induction in a host defective in small RNA-directed immunity (). Image courtesy of R. Lu.
Paper: Antiviral Immunity Directed by Small RNAs. Shou-Wei Ding, et al. Cell. ;130(3):413-426. PMC2703654, Figure 3
Pathway figure: Antiviral Immunity Directed by Small RNAs
